EGLN1 mutation
KEGG variant 54583v1, Homo sapiens
Type: Loss of function
Gene: EGLN1  egl-9 family hypoxia inducible factor 1

Variations:
- mutations; OmimVar: 606425

Networks:
- HIF signaling (nt06542)

Diseases:
- Congenital polycythemia (H00236)

References:
- Percy MJ et al. A family with erythrocytosis establishes a role for prolyl hydroxylase domain protein 2 in oxygen homeostasis. Proc Natl Acad Sci U S A 103:654-9 (2006) PMID:16407130
